Relations of Homo sapiens SNORD48 in Comparative Toxicogenomics Database, through Pathway Commons

SNORD48 is affected by DDT [PMID 25014179].